Organism: Gallus gallus
Source: miRTarBase
Content: experimentally tested microRNA to target interactions; genes are those of the organism named

Repressed targets with strong evidence (2):
- IL12A (interleukin 12A): Luciferase reporter assay, qRT-PCR, RNA-seq; PMID 33233727
- IL2 (interleukin 15): Luciferase reporter assay, qRT-PCR, RNA-seq; PMID 33233727

microRNA: gga-miR-34a-5p
